MNXR191759: (4R,6S)-trans-carveol dehydrogenase

Reaction: (R)-carvone + Reduced 2,6-Dichlorophenolindophenol = (1S,5R)-carveol + 2,6-dichloroindophenol
Mass and charge balanced.

The same reaction in each source database:
- ModelSEED rxn25543 ((4R,6S)-trans-carveol dehydrogenase; RXN-9400.c): 2,6-dichloroindophenol + (-)-trans-Carveol = H+ + Carvol + Reduced 2,6-Dichlorophenolindophenol
